EC 3.1.3.48: protein-tyrosine-phosphatase (BRENDA) (part 17 of 26)
Reaction: [a protein]-tyrosine phosphate + H2O = [a protein]-tyrosine + phosphate
Names used in Homo sapiens: Cdc25B [Rudolph 2007, Ferreira 2006, Lavecchia 2006, Varmeh-Ziaie 2007]; Cdc25C [Rudolph 2007, Ferreira 2006, Varmeh-Ziaie 2007]; Cdc25B phosphatase [Sohn 2007a, Sohn 2007b]; dual-specificity phosphatase [Sohn 2007a]; dual specificity phosphatase [Forte 2008, Varmeh-Ziaie 2007]; phosphatase of regenerating liver-3 [Forte 2008]; PTPase [Forte 2008, Choi 2009, Ahn 2008]; PTP [Ferreira 2006, Kochinyan 2007, Zhang 2008a, Wimmer-Kleikamp 2008, Hendriks 2008, Tabernero 2008, Xu 2008, Lawrence 2008, Allsup 2008, Kunnumakkara 2009, Boivin 2008, Zhang 2008c, Qiu 2009, Forghieri 2009, Price 2009, Bae 2009, Harris 2013, Bishop 2016, Srinivasan 2016, Hjortness 2018, Hengge 2015, Korntner 2018, Ge 2016, Jiang 2015, Parker 2015]; PTP [Chen 2015]; VHR [Ferreira 2006, Jeong 2006b, Meng 2013, Hengge 2015]; LAR [Kochinyan 2007, Hendriks 2008, Maccari 2009, Fukuda 2010]; phosphotyrosine-specific PP [Kochinyan 2007]; T cell protein tyrosine phosphatase [Kochinyan 2007]; TC PTP [Kochinyan 2007]; PTPRJ [Iervolino 2006, Hendriks 2008, Chabot 2009]; receptor-type protein tyrosine phosphatase J [Iervolino 2006]; protein tyrosine phosphatase 1B [Seiner 2007, Zhang 2008b, Bhattacharya 2008, Lawrence 2008, Thuong 2008, Choi 2009, Gopishetty 2008, Kwon 2008, Bustanji 2009, Seo 2009a, Yoon 2009, Seo 2009b, Qiu 2009, Maccari 2009, Fukuda 2010, Brandao 2010, Yuan 2009, Fang 2008, Na 2009, Dao 2009, Liu 2011, He 2012, Wang 2014, Zhi 2014, Bellomo 2014]; protein tyrosine phosphatase 1B [Yin 2014, Uddin 2014, Li 2014, Hjortness 2018, Korntner 2018, Abdjul 2018, Ottana 2017, Sarabia-Sanchez 2017]; dual specificity protein phosphatase [Lavecchia 2006]; protein-tyrosine phosphatase [Nascimento 2006, Wimmer-Kleikamp 2008, Allsup 2008, Hengge 2015]; PTP1 [Nascimento 2006]; protein tyrosine phosphatase-1B [Picha 2007, Kakazu 2008, Ishino 2008, Hon 2017]; MAP kinase phosphatase [Jeong 2006b]; mitogen-activated protein kinase phosphatase [Jeong 2006b]; MKP-3 [Jeong 2006b]; MKP-4 [Jeong 2006b]; MKP-5 [Jeong 2006b]; MKP5-C (catalytic domain of MKP5) [Jeong 2006b]; vaccinia H1-related PTP [Jeong 2006b]; PP2A [Chen 2007]; protein phosphatase 2A [Chen 2007]; dual-specificity (Thr/Tyr) MAPK protein phosphatase [Owens 2007]; MKP [Owens 2007]; MKP-1 (trivial names CL100, erp, 3CH134, hVH1) [Owens 2007]; MKP-2 (trivial names Typ1, Sty8, hVH2) [Owens 2007]; MKP-3 (trivial names Pyst1, rVH6) [Owens 2007]; MKP-4 (trivial name Pyst3) [Owens 2007]; MKP-5 (trivial names M3/6, hVH5, HB5) [Owens 2007]
Names used in Homo sapiens: MKP-7 [Owens 2007]; MKP-X (trivial names Pyst2, B59) [Owens 2007]; lymphoid-specific tyrosine phosphatase [Yu 2007, Yu 2011]; LyP [Yu 2007, Hendriks 2008, Yu 2011]; PTPRT [Zhang 2007, Hendriks 2008, Zhao 2010]; receptor protein tyrosine phosphatase T [Zhang 2007]; testis- and skeletal-muscle-specific DSP [Kim 2007]; testis- and skeletal-muscle-specific dual specificity protein phosphatase [Kim 2007]; TMDP [Kim 2007]; MAPK-specific tyrosine phosphatase [Barr 2006]; mitogen-activated protein kinase-specific tyrosine phosphatase [Barr 2006]; PTPN5 (also called striatal-enriched phosphatase or STEP) [Barr 2006]; PTPN7 (also called hematopoietic PTP) [Barr 2006]; PTPRR (also called PC12 PTP or STEP-like PTP) [Barr 2006]; SH2 domain-containing tyrosine phosphatase-1 [Korporaal 2009]; SH2 domain-containing tyrosine phosphatase-2 [Korporaal 2009]; SHP-2 [Korporaal 2009, Kiyan 2008, Fang 2008, Xi 2008, Ren 2011]; hematopoietic tyrosine phosphatase [Critton 2008]; HEPTP (HePTP negatively regulates T cell activation and proliferation) [Critton 2008]; KIM-PTP [Critton 2008]; kinase interaction motif phosphatase [Critton 2008]; Fap1 [Zhang 2008a]; HEPTP [Zhang 2008a, Hendriks 2008, Meng 2013]; PTP-PEST [Zhang 2008a, Hendriks 2008]; PTPalpha [Zhang 2008a, Harris 2013, Meng 2013]; TCPTP [Zhang 2008a, Hendriks 2008, Zhang 2008c, Qiu 2009, Fukuda 2010, Fang 2008, Krishnamurthy 2008, Harris 2013, Mitra 2013, He 2012]; alpha-PTP-PEST [Wimmer-Kleikamp 2008]; PTK [Kiyan 2008]; Scr homology 2-containing tyrosine phosphatase [Kiyan 2008]; tyrosine phosphatase [Kiyan 2008, Mitra 2013]; BDP [Hendriks 2008]; DEP-1 [Hendriks 2008, Chabot 2009]; GLEPP1 [Hendriks 2008]; HD-PTP [Hendriks 2008, Tanase 2010, Tabernero 2018]; IA-2 [Hendriks 2008, Guerra 2016]; IA-2beta [Hendriks 2008]; OST-PTP [Hendriks 2008]; PTP36 [Hendriks 2008]; PTPase-MEG1 [Hendriks 2008]; PTPase-MEG2 [Hendriks 2008]; PTPBAS [Hendriks 2008]; PTPD1 [Hendriks 2008]; PTPN11 [Hendriks 2008, Hellmuth 2008]; PTPN12 [Hendriks 2008, Li 2018]; PTPN13 [Hendriks 2008]; PTPN14 [Hendriks 2008, Chen 2015]; PTPN20 variant 15 [Hendriks 2008]; PTPN21 [Hendriks 2008]; PTPN23 [Hendriks 2008, Tanase 2010, Tabernero 2018]; PTPN4 [Hendriks 2008]; PTPN6 [Hendriks 2008, Bishop 2016]; PTPN9 [Hendriks 2008]; PTPRA [Hendriks 2008]; PTPRB [Hendriks 2008]; PTPRC [Hendriks 2008]; PTPRD [Hendriks 2008, Srinivasan 2016]; PTPRE [Hendriks 2008, Jiang 2015]; PTPRF [Hendriks 2008]; PTPRG [Hendriks 2008]; PTPRH [Hendriks 2008]
Names used in Homo sapiens: PTPRK [Hendriks 2008]; PTPRM [Hendriks 2008]; PTPRN [Hendriks 2008]; PTPRN2 [Hendriks 2008]; PTPRO [Hendriks 2008]; PTPRQ [Hendriks 2008, Srinivasan 2016]; PTPRS [Hendriks 2008]; PTPRU [Hendriks 2008]; PTPRV [Hendriks 2008]; PTPRZ [Hendriks 2008]; PTPS31 [Hendriks 2008]; RPTPalpha [Hendriks 2008, Ren 2011]; RPTPdelta [Hendriks 2008]; RPTPepsilon [Hendriks 2008, Lountos 2018]; RPTPgamma [Hendriks 2008]; RPTPlambda [Hendriks 2008]; RPTPmu [Hendriks 2008]; RPTPrho [Hendriks 2008]; RPTPsigma [Hendriks 2008]; RPTPzeta [Hendriks 2008]; SAP1 [Hendriks 2008]; SHP1 [Hendriks 2008, Lawrence 2008, Hellmuth 2008]; TypPT [Hendriks 2008]; VE-PTP [Hendriks 2008]; low molecular weight-PTP [Tabernero 2008]; SHP2 [Xu 2008, Hellmuth 2008, Boivin 2008]; SHP-1 (also known as PTP1C and SH-PTP1) [Kakazu 2008]; SHP-2 (also known as PTP1D and SH-PTP2) [Kakazu 2008]; Protein-tyrosine phosphatase D1 [Carlucci 2008]; PTPD1 (PTPD1 is a cytosolic nonreceptor tyrosine phosphatase and a positive regulator of the Src-epidermal growth factor transduction pathway) [Carlucci 2008]; FAP-1 [Welters 2008]; protein tyrosine phosphatase-BL [Welters 2008]; PTP-BAS [Welters 2008]; PTP-BL [Welters 2008]; PTP1e [Welters 2008]; PTPL1 [Welters 2008]; SHP2 (Shp2 is a nonreceptor PTP that plays a positive role in cell signaling by growth factors and cytokines and is involved in regulation of cell proliferation, differentiation, and migration) [Lawrence 2008]; Src homology-2 domain containing protein tyrosine phosphatase-1 [Lawrence 2008]; Src homology-2 domain containing protein tyrosine phosphatase-2 [Lawrence 2008]; SPH-1 [Allsup 2008]; SPH-2 [Allsup 2008]; SHP-1 (SHP-1 is a nontransmembrane PTP) [Kunnumakkara 2009]; Src homology region 2 domain-containing phosphatase 1 [Kunnumakkara 2009]; CD148 [Chabot 2009]; PTP-eta [Chabot 2009]; LAR (member of the R2A subtype of receptor-like PTPs) [Boivin 2008]; leukocyte common antigen-related [Boivin 2008]; mitogen-activated protein kinase phosphatase-1 [Boivin 2008]; MKP1 (a dual-specificity phosphatase) [Boivin 2008]; PTEN [Boivin 2008]; T-cell PTP [Zhang 2008c, Krishnamurthy 2008]; PTP 1B [Bustanji 2009]; the enzyme belongs to the LMW-PTP family [Forghieri 2009]; protein tyrosine phosphatase SHP-1 [Ahn 2008]; IF1 [Maccari 2009]; IF2 [Maccari 2009]; low molecular weight protein tyrosine phosphatase [Maccari 2009]; YopH [Maccari 2009]; CD45 protein tyrosine phosphatase [Fukuda 2010]; leucocyte common antigen-related protein tyrosine phosphatase [Fukuda 2010]
Names used in Homo sapiens: T-cell protein tyrosine phosphatase [Fukuda 2010, Harris 2013]; ED-Eya2 [Jung 2010]; ED-Eya2 belongs to the haloacid dehalogenase family [Jung 2010]; CD45 [Krishnamurthy 2008, Meng 2013]; cysteine-dependent protein tyrosine phosphatase [Krishnamurthy 2008]; p52shc [Xi 2008]; p66shc [Xi 2008]; protein tyrosine phosphatase-2 [Xi 2008]; protein tyrosine phosphatase, receptor-type, Z polypeptide 1 [Wang 2010]; PTPRZ1 [Wang 2010]; Protein tyrosine phosphatase receptor-type T [Zhao 2010]; PTEN phosphoprotein phosphatase [Chia 2010]; SHP-1 belongs to the family of non-receptor protein tyrosine phosphatases [Wang 2011]; PEST [Harris 2013]; TC48 (isoform) [Mitra 2013]; protein tyrosine phosphatase, non-receptor type 1 [Bellomo 2014]; PTPN1 [Bellomo 2014]; Protein-tyrosine phosphatase 1B [Bakke 2015]; histidine domain-protein tyrosine phosphatase [Tanase 2010]; non-receptor protein tyrosine phosphatase [Tanase 2010]; protein tyrosine phosphatase epsilon [Lountos 2018]; PTPepsilon [Lountos 2018]; receptor PTPepsilon [Lountos 2018]; Ch-1PTPase (UniProt) [Srinivasan 2016]; NC-PTPCOM1 (UniProt) [Srinivasan 2016]; PCPTP1 (UniProt) [Srinivasan 2016]; PTPRdelta [Srinivasan 2016]; PTPRomega [Srinivasan 2016]; receptor protein tyrosine phosphatase isoform delta [Srinivasan 2016]; receptor protein tyrosine phosphatase isoform omega [Srinivasan 2016]; receptor-type tyrosine-protein phosphatase R (UniProt) [Srinivasan 2016]; His domain protein tyrosine phosphatase [Tabernero 2018]; dual specificity protein phosphatase 23 (UniProt) [Hengge 2015]; dual specificity protein phosphatase 3 (UniProt) [Hengge 2015]; LDP-3 (UniProt) [Hengge 2015]; low molecular mass dual specificity phosphatase 3 (UniProt) [Hengge 2015]; cf. EC 3.1.3.16 [Hengge 2015, Li 2018]; VHZ [Hengge 2015]; Protein phosphatase 1B [Zhang 2018]; selective striatal enriched protein phosphatase [Ge 2016]; tyrosine-protein phosphatase non-receptor type 5 (UniProt) [Ge 2016]; IA-2A [Guerra 2016]; insulinoma associated protein tyrosine phosphatase 2 [Guerra 2016]; tyrosine phosphatase IA-2 [Guerra 2016]; protein tyrosine phosphatase N12 [Li 2018]; tyrosine phosphatase-1B [Hon 2017]; osteoclastic protein-tyrosine phosphatase [Jiang 2015]; PTP-oc [Jiang 2015]; PTPN3 [Parker 2015, Chen 2015]; N3PTP [Chen 2015]; protein tyrosine phosphatase N3 [Chen 2015]; PTP1N13 [Chen 2015]; PTP1N21 [Chen 2015]
Organism in Homo sapiens: receptor-type protein tyrosine phosphatase CD148 [Hundt 1997]; isoform CD45 [Nam 2005]

References:
[Hundt 1997] Hundt, M.; Schmidt, R.E. Functional characterization of receptor-type protein tyrosine phosphatase CD148 (HPTPeta/DEP-1) in Fcgamma receptor IIa signal transduction of human neutrophils (1997), Eur. J. Immunol., 27, 3532-3535.
[Nam 2005] Nam, H.J.; Poy, F.; Saito, H.; Frederick, C.A. Structural basis for the function and regulation of the receptor protein tyrosine phosphatase CD45 (2005), J. Exp. Med., 201, 441-452.
[Rudolph 2007] Rudolph, J. Cdc25 phosphatases: structure, specificity, and mechanism (2007), Biochemistry, 46, 3595-3604.
[Sohn 2007a] Sohn, J.; Buhrman, G.; Rudolph, J. Kinetic and structural studies of specific protein-protein interactions in substrate catalysis by Cdc25B phosphatase (2007), Biochemistry, 46, 807-818.
[Forte 2008] Forte, E.; Orsatti, L.; Talamo, F.; Barbato, G.; De Francesco, R.; Tomei, L. Ezrin is a specific and direct target of protein tyrosine phosphatase PRL-3 (2008), Biochim. Biophys. Acta, 1783, 334-344.
[Ferreira 2006] Ferreira, C.V.; Justo, G.Z.; Souza, A.C.; Queiroz, K.C.; Zambuzzi, W.F.; Aoyama, H.; Peppelenbosch, M.P. Natural compounds as a source of protein tyrosine phosphatase inhibitors: application to the rational design of small-molecule derivatives (2006), Biochimie, 88, 1859-1873.
[Sohn 2007b] Sohn, J.; Rudolph, J. Temperature dependence of binding and catalysis for the Cdc25B phosphatase (2007), Biophys. Chem., 125, 549-555.
[Kochinyan 2007] Kochinyan, S.; Sun, L.; Ghosh, I.; Barshevsky, T.; Xu, J.; Xu, M.Q. Use of intein-mediated phosphoprotein arrays to study substrate specificity of protein phosphatases (2007), Biotechniques, 42, 63-69.
[Iervolino 2006] Iervolino, A.; Iuliano, R.; Trapasso, F.; Viglietto, G.; Melillo, R.M.; Carlomagno, F.; Santoro, M.; Fusco, A. The receptor-type protein tyrosine phosphatase J antagonizes the biochemical and biological effects of RET-derived oncoproteins (2006), Cancer Res., 66, 6280-6287.
[Seiner 2007] Seiner, D.R.; LaButti, J.N.; Gates, K.S. Kinetics and mechanism of protein tyrosine phosphatase 1B inactivation by acrolein (2007), Chem. Res. Toxicol., 20, 1315-1320.
[Lavecchia 2006] Lavecchia, A.; Cosconati, S.; Limongelli, V.; Novellino, E. Modeling of Cdc25B dual specificity protein phosphatase inhibitors: docking of ligands and enzymatic inhibition mechanism (2006), ChemMedChem, 1, 540-550.
[Nascimento 2006] Nascimento, M.; Zhang, W.W.; Ghosh, A.; Houston, D.R.; Berghuis, A.M.; Olivier, M.; Matlashewski, G. Identification and characterization of a protein-tyrosine phosphatase in Leishmania: Involvement in virulence (2006), J. Biol. Chem., 281, 36257-36268.
[Varmeh-Ziaie 2007] Varmeh-Ziaie, S.; Manfredi, J.J. The dual specificity phosphatase Cdc25B, but not the closely related Cdc25C, is capable of inhibiting cellular proliferation in a manner dependent upon its catalytic activity (2007), J. Biol. Chem., 282, 24633-24641.
[Picha 2007] Picha, K.M.; Patel, S.S.; Mandiyan, S.; Koehn, J.; Wennogle, L.P. The role of the C-terminal domain of protein tyrosine phosphatase-1B in phosphatase activity and substrate binding (2007), J. Biol. Chem., 282, 2911-2917.
[Jeong 2006b] Jeong, D.G.; Yoon, T.S.; Kim, J.H.; Shim, M.Y.; Jung, S.K.; Son, J.H.; Ryu, S.E.; Kim, S.J. Crystal structure of the catalytic domain of human MAP kinase phosphatase 5: structural insight into constitutively active phosphatase (2006), J. Mol. Biol., 360, 946-955.
[Chen 2007] Chen, Y.; Xu, Y.; Bao, Q.; Xing, Y.; Li, Z.; Lin, Z.; Stock, J.B.; Jeffrey, P.D.; Shi, Y. Structural and biochemical insights into the regulation of protein phosphatase 2A by small t antigen of SV40 (2007), Nat. Struct. Mol. Biol., 14, 527-534.
[Owens 2007] Owens, D.M.; Keyse, S.M. Differential regulation of MAP kinase signalling by dual-specificity protein phosphatases (2007), Oncogene, 26, 3203-3213.
[Yu 2007] Yu, X.; Sun, J.P.; He, Y.; Guo, X.; Liu, S.; Zhou, B.; Hudmon, A.; Zhang, Z.Y. Structure, inhibitor, and regulatory mechanism of Lyp, a lymphoid-specific tyrosine phosphatase implicated in autoimmune diseases (2007), Proc. Natl. Acad. Sci. USA, 104, 19767-19772.
[Zhang 2007] Zhang, X.; Guo, A.; Yu, J.; Possemato, A.; Chen, Y.; Zheng, W.; Polakiewicz, R.D.; Kinzler, K.W.; Vogelstein, B.; Velculescu, V.E.; Wang, Z.J. Identification of STAT3 as a substrate of receptor protein tyrosine phosphatase T (2007), Proc. Natl. Acad. Sci. USA, 104, 4060-4064.
[Kim 2007] Kim, S.J.; Jeong, D.G.; Yoon, T.S.; Son, J.H.; Cho, S.K.; Ryu, S.E.; Kim, J.H. Crystal structure of human TMDP, a testis-specific dual specificity protein phosphatase: implications for substrate specificity (2007), Proteins, 66, 239-245.
[Barr 2006] Barr, A.J.; Knapp, S. MAPK-specific tyrosine phosphatases: new targets for drug discovery? (2006), Trends Pharmacol. Sci., 27, 525-530.
[Korporaal 2009] Korporaal, S.J.; Koekman, C.A.; Verhoef, S.; van der Wal, D.E.; Bezemer, M.; Van Eck, M.; Akkerman, J.W. Downregulation of platelet responsiveness upon contact with LDL by the protein-tyrosine phosphatases SHP-1 and SHP-2 (2009), Arterioscler. Thromb. Vasc. Biol., 29, 372-379.
[Critton 2008] Critton, D.A.; Tortajada, A.; Stetson, G.; Peti, W.; Page, R. Structural basis of substrate recognition by hematopoietic tyrosine phosphatase (2008), Biochemistry, 47, 13336-13345.
[Zhang 2008a] Zhang, X.Y.; Chen, V.L.; Rosen, M.S.; Blair, E.R.; Lone, A.M.; Bishop, A.C. Allele-specific inhibition of divergent protein tyrosine phosphatases with a single small molecule (2008), Bioorg. Med. Chem., 16, 8090-8097.
[Zhang 2008b] Zhang, Y.N.; Zhang, W.; Hong, D.; Shi, L.; Shen, Q.; Li, J.Y.; Li, J.; Hu, L.H. Oleanolic acid and its derivatives: new inhibitor of protein tyrosine phosphatase 1B with cellular activities (2008), Bioorg. Med. Chem., 16, 8697-8705.
[Bhattacharya 2008] Bhattacharya, S.; Labutti, J.N.; Seiner, D.R.; Gates, K.S. Oxidative inactivation of protein tyrosine phosphatase 1B by organic hydroperoxides (2008), Bioorg. Med. Chem. Lett., 18, 5856-5859.
[Wimmer-Kleikamp 2008] Wimmer-Kleikamp, S.H.; Nievergall, E.; Gegenbauer, K.; Adikari, S.; Mansour, M.; Yeadon, T.; Boyd, A.W.; Patani, N.R.; Lackmann, M. Elevated protein tyrosine phosphatase activity provokes Eph/ephrin-facilitated adhesion of pre-B leukemia cells (2008), Blood, 112, 721-732.
[Kiyan 2008] Kiyan, J.; Haller, H.; Dumler, I. The tyrosine phosphatase SHP-2 controls urokinase-dependent signaling and functions in human vascular smooth muscle cells (2008), Exp. Cell Res., 315, 1029-1039.
[Hendriks 2008] Hendriks, W.J.; Elson, A.; Harroch, S.; Stoker, A.W. Protein tyrosine phosphatases: functional inferences from mouse models and human diseases (2008), FEBS J., 275, 816-830.
[Tabernero 2008] Tabernero, L.; Aricescu, A.R.; Jones, E.Y.; Szedlacsek, S.E. Protein tyrosine phosphatases: structure-function relationships (2008), FEBS J., 275, 867-882.
[Xu 2008] Xu, D.; Qu, C.K. Protein tyrosine phosphatases in the JAK/STAT pathway (2008), Front. Biosci., 13, 4925-4932.
[Kakazu 2008] Kakazu, A.; Sharma, G.; Bazan, H.E. Association of protein tyrosine phosphatases (PTPs)-1B with c-Met receptor and modulation of corneal epithelial wound healing (2008), Invest. Ophthalmol. Vis. Sci., 49, 2927-2935.
[Carlucci 2008] Carlucci, A.; Gedressi, C.; Lignitto, L.; Nezi, L.; Villa-Moruzzi, E.; Avvedimento, E.V.; Gottesman, M.; Garbi, C.; Feliciello, A. Protein-tyrosine phosphatase PTPD1 regulates focal adhesion kinase autophosphorylation and cell migration (2008), J. Biol. Chem., 283, 10919-10929.
[Welters 2008] Welters, H.J.; Oknianska, A.; Erdmann, K.S.; Ryffel, G.U.; Morgan, N.G. The protein tyrosine phosphatase-BL, modulates pancreatic beta-cell proliferation by interaction with the Wnt signalling pathway (2008), J. Endocrinol., 197, 543-552.
[Lawrence 2008] Lawrence, H.R.; Pireddu, R.; Chen, L.; Luo, Y.; Sung, S.S.; Szymanski, A.M.; Yip, M.L.; Guida, W.C.; Sebti, S.M.; Wu, J.; Lawrence, N.J. Inhibitors of Src homology-2 domain containing protein tyrosine phosphatase-2 (Shp2) based on oxindole scaffolds (2008), J. Med. Chem., 51, 4948-4956.
[Thuong 2008] Thuong, P.T.; Lee, C.H.; Dao, T.T.; Nguyen, P.H.; Kim, W.G.; Lee, S.J.; Oh, W.K. Triterpenoids from the leaves of Diospyros kaki (persimmon) and their inhibitory effects on protein tyrosine phosphatase 1B (2008), J. Nat. Prod., 71, 1775-1778.
[Allsup 2008] Allsup, D.; Harris, R.; Baker, P.; Cawley, J. Protein-tyrosine phosphatase activity maintains the viability of hairy cells and modulates their response to interferon-alpha (2008), Leuk. Lymphoma, 49, 2351-2358.
[Kunnumakkara 2009] Kunnumakkara, A.B.; Nair, A.S.; Sung, B.; Pandey, M.K.; Aggarwal, B.B. Boswellic acid blocks signal transducers and activators of transcription 3 signaling, proliferation, and survival of multiple myeloma via the protein tyrosine phosphatase SHP-1 (2009), Mol. Cancer Res., 7, 118-128.
[Chabot 2009] Chabot, C.; Spring, K.; Gratton, J.P.; Elchebly, M.; Royal, I. New role for the protein tyrosine phosphatase DEP-1 in Akt activation and endothelial cell survival (2009), Mol. Cell. Biol., 29, 241-253.
[Ishino 2008] Ishino, Y.; Zhu, C.; Harris, D.L.; Joyce, N.C. Protein tyrosine phosphatase-1B (PTP1B) helps regulate EGF-induced stimulation of S-phase entry in human corneal endothelial cells (2008), Mol. Vis., 14, 61-70.
[Choi 2009] Choi, J.Y.; Na, M.; Hyun Hwang, I.; Ho Lee, S.; Young Bae, E.; Yeon Kim, B.; Seog Ahn, J. Isolation of betulinic acid, its methyl ester and guaiane sesquiterpenoids with protein tyrosine phosphatase 1B inhibitory activity from the roots of Saussurea lappa C.B.Clarke (2009), Molecules, 14, 266-272.
[Gopishetty 2008] Gopishetty, B.; Ren, L.; Waller, T.M.; Wavreille, A.S.; Lopez, M.; Thakkar, A.; Zhu, J.; Pei, D. Synthesis of 3,5-difluorotyrosine-containing peptides: application in substrate profiling of protein tyrosine phosphatases (2008), Org. Lett., 10, 4605-4608.
[Kwon 2008] Kwon, J.H.; Chang, M.J.; Seo, H.W.; Lee, J.H.; Min, B.S.; Na, M.; Kim, J.C.; Woo, M.H.; Choi, J.S.; Lee, H.K.; Bae, K. Triterpenoids and a sterol from the stem-bark of Styrax japonica and their protein tyrosine phosphatase 1B inhibitory activities (2008), Phytother. Res., 22, 1303-1306.
[Hellmuth 2008] Hellmuth, K.; Grosskopf, S.; Lum, C.T.; Wuertele, M.; Roeder, N.; von Kries, J.P.; Rosario, M.; Rademann, J.; Birchmeier, W. Specific inhibitors of the protein tyrosine phosphatase Shp2 identified by high-throughput docking (2008), Proc. Natl. Acad. Sci. USA, 105, 7275-7280.
[Boivin 2008] Boivin, B.; Zhang, S.; Arbiser, J.L.; Zhang, Z.Y.; Tonks, N.K. A modified cysteinyl-labeling assay reveals reversible oxidation of protein tyrosine phosphatases in angiomyolipoma cells (2008), Proc. Natl. Acad. Sci. USA, 105, 9959-9964.
[Zhang 2008c] Zhang, X.Y.; Bishop, A.C. Engineered inhibitor sensitivity in the WPD loop of a protein tyrosine phosphatase (2008), Biochemistry, 47, 4491-4500.
[Bustanji 2009] Bustanji, Y.; Taha, M.O.; Al-Masri, I.M.; Mohammad, M.K. Docking simulations and in vitro assay unveil potent inhibitory action of papaverine against protein tyrosine phosphatase 1B (2009), Biol. Pharm. Bull., 32, 640-645.
[Seo 2009a] Seo, C.; Sohn, J.H.; Ahn, J.S.; Yim, J.H.; Lee, H.K.; Oh, H. Protein tyrosine phosphatase 1B inhibitory effects of depsidone and pseudodepsidone metabolites from the Antarctic lichen Stereocaulon alpinum (2009), Bioorg. Med. Chem. Lett., 19, 2801-2803.
[Yoon 2009] Yoon, G.; Lee, W.; Kim, S.N.; Cheon, S.H. Inhibitory effect of chalcones and their derivatives from Glycyrrhiza inflata on protein tyrosine phosphatase 1B (2009), Bioorg. Med. Chem. Lett., 19, 5155-5157.
[Seo 2009b] Seo, C.; Sohn, J.H.; Oh, H.; Kim, B.Y.; Ahn, J.S. Isolation of the protein tyrosine phosphatase 1B inhibitory metabolite from the marine-derived fungus Cosmospora sp. SF-5060 (2009), Bioorg. Med. Chem. Lett., 19, 6095-6097.
[Qiu 2009] Qiu, W.W.; Shen, Q.; Yang, F.; Wang, B.; Zou, H.; Li, J.Y.; Li, J.; Tang, J. Synthesis and biological evaluation of heterocyclic ring-substituted maslinic acid derivatives as novel inhibitors of protein tyrosine phosphatase 1B (2009), Bioorg. Med. Chem. Lett., 19, 6618-6622.
[Forghieri 2009] Forghieri, M.; Laggner, C.; Paoli, P.; Langer, T.; Manao, G.; Camici, G.; Bondioli, L.; Prati, F.; Costantino, L. Synthesis, activity and molecular modeling of a new series of chromones as low molecular weight protein tyrosine phosphatase inhibitors (2009), Bioorg. Med. Chem., 17, 2658-2672.
[Ahn 2008] Ahn, K.S.; Sethi, G.; Sung, B.; Goel, A.; Ralhan, R.; Aggarwal, B.B. Guggulsterone, a farnesoid X receptor antagonist, inhibits constitutive and inducible STAT3 activation through induction of a protein tyrosine phosphatase SHP-1 (2008), Cancer Res., 68, 4406-4415.
[Maccari 2009] Maccari, R.; Ottana, R.; Ciurleo, R.; Paoli, P.; Manao, G.; Camici, G.; Laggner, C.; Langer, T. Structure-based optimization of benzoic acids as inhibitors of protein tyrosine phosphatase 1B and low molecular weight protein tyrosine phosphatase (2009), ChemMedChem, 4, 957-962.
[Fukuda 2010] Fukuda, S.; Ohta, T.; Sakata, S.; Morinaga, H.; Ito, M.; Nakagawa, Y.; Tanaka, M.; Matsushita, M. Pharmacological profiles of a novel protein tyrosine phosphatase 1B inhibitor, JTT-551 (2010), Diabetes Obes. Metab., 12, 299-306.
[Jung 2010] Jung, S.K.; Jeong, D.G.; Chung, S.J.; Kim, J.H.; Park, B.C.; Tonks, N.K.; Ryu, S.E.; Kim, S.J. Crystal structure of ED-Eya2: insight into dual roles as a protein tyrosine phosphatase and a transcription factor (2010), FASEB J., 24, 560-569.
[Brandao 2010] Brandao, T.A.; Hengge, A.C.; Johnson, S.J. Insights into the reaction of protein tyrosine phosphatase 1B. Crystal structures for transition-state analogs of both catalytic steps (2010), J. Biol. Chem., 285, 15874-15883.
[Yuan 2009] Yuan, C.; Lu, L.; Gao, X.; Wu, Y.; Guo, M.; Li, Y.; Fu, X.; Zhu, M. Ternary oxovanadium(IV) complexes of ONO-donor Schiff base and polypyridyl derivatives as protein tyrosine phosphatase inhibitors: synthesis, characterization, and biological activities (2009), J. Biol. Inorg. Chem., 14, 841-851.
[Fang 2008] Fang, L.; Zhang, H.; Cui, W.; Ji, M. Studies of the mechanism of selectivity of protein tyrosine phosphatase 1B (PTP1B) bidentate inhibitors using molecular dynamics simulations and free energy calculations (2008), J. Chem. Inf. Model., 48, 2030-2041.
[Na 2009] Na, M.; Kim, B.Y.; Osada, H.; Ahn, J.S. Inhibition of protein tyrosine phosphatase 1B by lupeol and lupenone isolated from Sorbus commixta (2009), J. Enzyme Inhib. Med. Chem., 24, 1056-1059.
[Krishnamurthy 2008] Krishnamurthy, D.; Karver, M.R.; Fiorillo, E.; Orru, V.; Stanford, S.M.; Bottini, N.; Barrios, A.M. Gold(I)-mediated inhibition of protein tyrosine phosphatases: a detailed in vitro and cellular study (2008), J. Med. Chem., 51, 4790-4795.
[Price 2009] Price, K.A.; Caragounis, A.; Paterson, B.M.; Filiz, G.; Volitakis, I.; Masters, C.L.; Barnham, K.J.; Donnelly, P.S.; Crouch, P.J.; White, A.R. Sustained activation of glial cell epidermal growth factor receptor by bis(thiosemicarbazonato) metal complexes is associated with inhibition of protein tyrosine phosphatase activity (2009), J. Med. Chem., 52, 6606-6620.
[Xi 2008] Xi, G.; Shen, X.; Clemmons, D.R. p66shc negatively regulates insulin-like growth factor I signal transduction via inhibition of p52shc binding to Src homology 2 domain-containing protein tyrosine phosphatase substrate-1 leading to impaired growth factor receptor-bound protein-2 membrane (2008), Mol. Endocrinol., 22, 2162-2175.
[Bae 2009] Bae, D.; Camilli, T.C.; Chun, G.; Lal, M.; Wright, K.; OBrien, T.J.; Patierno, S.R.; Ceryak, S. Bypass of hexavalent chromium-induced growth arrest by a protein tyrosine phosphatase inhibitor: enhanced survival and mutagenesis (2009), Mutat. Res., 660, 40-46.
[Dao 2009] Dao, T.T.; Nguyen, P.H.; Thuong, P.T.; Kang, K.W.; Na, M.; Ndinteh, D.T.; Mbafor, J.T.; Oh, W.K. Pterocarpans with inhibitory effects on protein tyrosine phosphatase 1B from Erythrina lysistemon Hutch (2009), Phytochemistry, 70, 2053-2057.
[Wang 2010] Wang, V.; Davis, D.A.; Veeranna, R.P.; Haque, M.; Yarchoan, R. Characterization of the activation of protein tyrosine phosphatase, receptor-type, Z polypeptide 1 (PTPRZ1) by hypoxia inducible factor-2 alpha (2010), PLoS ONE, 5, e9641.
[Zhao 2010] Zhao, Y.; Zhang, X.; Guda, K.; Lawrence, E.; Sun, Q.; Watanabe, T.; Iwakura, Y.; Asano, M.; Wei, L.; Yang, Z.; Zheng, W.; Dawson, D.; Willis, J.; Markowitz, S.D.; Satake, M.; Wang, Z. Identification and functional characterization of paxillin as a target of protein tyrosine phosphatase receptor T (2010), Proc. Natl. Acad. Sci. USA, 107, 2592-2597.
[Ren 2011] Ren, L.; Chen, X.; Luechapanichkul, R.; Selner, N.G.; Meyer, T.M.; Wavreille, A.S.; Chan, R.; Iorio, C.; Zhou, X.; Neel, B.G.; Pei, D. Substrate specificity of protein tyrosine phosphatases 1B, RPTPalpha, SHP-1, and SHP-2 (2011), Biochemistry, 50, 2339-2356.
[Chia 2010] Chia, J.Y.; Gajewski, J.E.; Xiao, Y.; Zhu, H.J.; Cheng, H.C. Unique biochemical properties of the protein tyrosine phosphatase activity of PTEN-demonstration of different active site structural requirements for phosphopeptide and phospholipid phosphatase activities of PTEN (2010), Biochim. Biophys. Acta, 1804, 1785-1795.
[Liu 2011] Liu, Z.; Lee, W.; Kim, S.N.; Yoon, G.; Cheon, S.H. Design, synthesis, and evaluation of bromo-retrochalcone derivatives as protein tyrosine phosphatase 1B inhibitors (2011), Bioorg. Med. Chem. Lett., 21, 3755-3758.
[Yu 2011] Yu, X.; Chen, M.; Zhang, S.; Yu, Z.H.; Sun, J.P.; Wang, L.; Liu, S.; Imasaki, T.; Takagi, Y.; Zhang, Z.Y. Substrate specificity of lymphoid-specific tyrosine phosphatase (Lyp) and identification of Src kinase-associated protein of 55 kDa homolog (SKAP-HOM) as a Lyp substrate (2011), J. Biol. Chem., 286, 30526-30534.
[Wang 2011] Wang, W.; Liu, L.; Song, X.; Mo, Y.; Komma, C.; Bellamy, H.D.; Zhao, Z.J.; Zhou, G.W. Crystal structure of human protein tyrosine phosphatase SHP-1 in the open conformation (2011), J. Cell. Biochem., 112, 2062-2071.
[Harris 2013] Harris, L.K.; Frumm, S.M.; Bishop, A.C. A general assay for monitoring the activities of protein tyrosine phosphatases in living eukaryotic cells (2013), Anal. Biochem., 435, 99-105.
[Mitra 2013] Mitra, A.; Sasikumar, K.; Parthasaradhi, B.V.; Radha, V. The tyrosine phosphatase TC48 interacts with and inactivates the oncogenic fusion protein BCR-Abl but not cellular Abl (2013), Biochim. Biophys. Acta, 1832, 275-284.
[Meng 2013] Meng, F.G.; Zhang, Z.Y. Redox regulation of protein tyrosine phosphatase activity by hydroxyl radical (2013), Biochim. Biophys. Acta, 1834, 464-469.
[He 2012] He, H.B.; Gao, L.X.; Deng, Q.F.; Ma, W.P.; Tang, C.L.; Qiu, W.W.; Tang, J.; Li, J.Y.; Li, J.; Yang, F. Synthesis and biological evaluation of 4,4-dimethyl lithocholic acid derivatives as novel inhibitors of protein tyrosine phosphatase 1B (2012), Bioorg. Med. Chem. Lett., 22, 7237-7242.
[Wang 2014] Wang, Z.; Liu, Z.; Lee, W.; Kim, S.N.; Yoon, G.; Cheon, S.H. Design, synthesis and docking study of 5-(substituted benzylidene)thiazolidine-2,4-dione derivatives as inhibitors of protein tyrosine phosphatase 1B (2014), Bioorg. Med. Chem. Lett., 24, 3337-3340.
[Zhi 2014] Zhi, Y.; Gao, L.X.; Jin, Y.; Tang, C.L.; Li, J.Y.; Li, J.; Long, Y.Q. 4-Quinolone-3-carboxylic acids as cell-permeable inhibitors of protein tyrosine phosphatase 1B (2014), Bioorg. Med. Chem., 22, 3670-3683.
[Bellomo 2014] Bellomo, E.; Massarotti, A.; Hogstrand, C.; Maret, W. Zinc ions modulate protein tyrosine phosphatase 1B activity (2014), Metallomics, 6, 1229-1239.
[Yin 2014] Yin, J.P.; Tang, C.L.; Gao, L.X.; Ma, W.P.; Li, J.Y.; Li, Y.; Li, J.; Nan, F.J. Design and synthesis of paracaseolide A analogues as selective protein tyrosine phosphatase 1B inhibitors (2014), Org. Biomol. Chem., 12, 3441-3445.
[Uddin 2014] Uddin, M.N.; Sharma, G.; Yang, J.L.; Choi, H.S.; Lim, S.I.; Kang, K.W.; Oh, W.K. Oleanane triterpenes as protein tyrosine phosphatase 1B (PTP1B) inhibitors from Camellia japonica (2014), Phytochemistry, 103, 99-106.
[Li 2014] Li, S.; Zhang, J.; Lu, S.; Huang, W.; Geng, L.; Shen, Q.; Zhang, J. The mechanism of allosteric inhibition of protein tyrosine phosphatase 1B (2014), PLoS ONE, 9, e97668.
[Bakke 2015] Bakke, J.; Haj, F.G. Protein-tyrosine phosphatase 1B substrates and metabolic regulation (2015), Semin. Cell Dev. Biol., 37, 58-65.
[Tanase 2010] Tanase, C.A. Histidine domain-protein tyrosine phosphatase interacts with Grb2 and GrpL (2010), PLoS ONE, 5, e14339.
[Lountos 2018] Lountos, G.; Kurussi, S.; Zhao, B.; Dyas, B.; Burke, T.J.; Ulrich, R.; Waugh, D. High-resolution crystal structures of the D1 and D2 domains of protein tyrosine phosphatase epsilon for structure-based drug design (2018), Acta Crystallogr. Sect. D, 74, 1015-1026 .
[Bishop 2016] Bishop, A.C. A missense methionine mutation augments catalytic activity but reduces thermal stability in two protein tyrosine phosphatases (2016), Biochem. Biophys. Res. Commun., 481, 153-158 .
[Srinivasan 2016] Srinivasan, B.; Marks, H.; Mitra, S.; Smalley, D.M.; Skolnick, J. Catalytic and substrate promiscuity distinct multiple chemistries catalysed by the phosphatase domain of receptor protein tyrosine phosphatase (2016), Biochem. J., 473, 2165-2177 .
[Tabernero 2018] Tabernero, L.; Woodman, P. Dissecting the role of His domain protein tyrosine phosphatase/PTPN23 and ESCRTs in sorting activated epidermal growth factor receptor to the multivesicular body (2018), Biochem. Soc. Trans., 46, 1037-1046 .
[Hjortness 2018] Hjortness, M.; Riccardi, L.; Hongdusit, A.; Ruppe, A.; Zhao, M.; Kim, E.; Zwart, P.; Sankaran, B.; Arthanari, H.; Sousa, M.; De Vivo, M.; Fox, J. Abietane-type diterpenoids inhibit protein tyrosine phosphatases by stabilizing an inactive enzyme conformation (2018), Biochemistry, 57, 5886-5896 .
[Hengge 2015] Hengge, A.C. Kinetic isotope effects in the characterization of catalysis by protein tyrosine phosphatases (2015), Biochim. Biophys. Acta, 1854, 1768-1775 .
[Zhang 2018] Zhang, L.; Ge, Y.; Song, H.M.; Wang, Q.M.; Zhou, C.H. Design, synthesis of novel azolyl flavonoids and their protein tyrosine Phosphatase-1B inhibitory activities (2018), Bioorg. Chem., 80, 195-203 .
[Korntner 2018] Korntner, S.; Pomorski, A.; Krezel, A.; Bishop, A.C. Optimized allosteric inhibition of engineered protein tyrosine phosphatases with an expanded palette of biarsenical small molecules (2018), Bioorg. Med. Chem., 26, 2610-2620 .
[Ge 2016] Ge, L.; Li, K.S.; Li, M.M.; Xiao, P.; Hou, X.B.; Chen, X.; Liu, H.D.; Lin, A.; Yu, X.; Ren, G.J.; Fang, H.; Sun, J.P. Identification of a benzo imidazole thiazole derivative as the specific irreversible inhibitor of protein tyrosine phosphatase (2016), Bioorg. Med. Chem. Lett., 26, 4795-4798 .
[Guerra 2016] Guerra, L.L.; Faccinetti, N.I.; Trabucchi, A.; Rovitto, B.D.; Sabljic, A.V.; Poskus, E.; Iacono, R.F.; Valdez, S.N. Novel prokaryotic expression of thioredoxin-fused insulinoma associated protein tyrosine phosphatase 2 (IA-2), its characterization and immunodiagnostic application (2016), BMC Biotechnol., 16, 84 .
[Abdjul 2018] Abdjul, D.B.; Yamazaki, H.; Kanno, S.I.; Kirikoshi, R.; Tomizawa, A.; Takahashi, O.; Maarisit, W.; Losung, F.; Rotinsulu, H.; Wewengkang, D.S.; Sumilat, D.A.; Kapojos, M.M.; Namikoshi, M. Absolute structures of wedelolide derivatives and structure-activity relationships of protein tyrosine phosphatase 1B inhibitory ent-kaurene diterpenes from aerial parts of Wedelia spp. collected in Indonesia and Japan (2018), Chem. Pharm. Bull., 66, 682-687 .
[Ottana 2017] Ottana, R.; Paoli, P.; Nass, A.; Lori, G.; Cardile, V.; Adornato, I.; Rotondo, A.; Graziano, A.C.E.; Wolber, G.; Maccari, R. Discovery of 4-[(5-arylidene-4-oxothiazolidin-3-yl)methyl]benzoic acid derivatives active as novel potent allosteric inhibitors of protein tyrosine phosphatase 1B in silico studies and in vitro evaluation as insulinomimetic and anti-inflammatory agents (2017), Eur. J. Med. Chem., 127, 840-858 .
[Li 2018] Li, H.; Yang, D.; Ning, S.; Xu, Y.; Yang, F.; Yin, R.; Feng, T.; Han, S.; Guo, L.; Zhang, P.; Qu, W.; Guo, R.; Song, C.; Xiao, P.; Zhou, C.; Xu, Z.; Sun, J.P.; Yu, X. Switching of the substrate specificity of protein tyrosine phosphatase N12 by cyclin-dependent kinase 2 phosphorylation orchestrating 2 oncogenic pathways (2018), FASEB J., 32, 73-82 .
[Hon 2017] Hon, J.; Hwang, M.S.; Charnetzki, M.A.; Rashed, I.J.; Brady, P.B.; Quillin, S.; Makinen, M.W. Kinetic characterization of the inhibition of protein tyrosine phosphatase-1B by vanadyl (VO2+) chelates (2017), J. Biol. Inorg. Chem., 22, 1267-1279 .
[Sarabia-Sanchez 2017] Sarabia-Sanchez, M.J.; Trejo-Soto, P.J.; Velazquez-Lopez, J.M.; Carvente-Garcia, C.; Castillo, R.; Hernandez-Campos, A.; Avitia-Dominguez, C.; Enriquez-Mendiola, D.; Sierra-Campos, E.; Valdez-Solana, M.; Salas-Pacheco, J.M.; Tellez-Valencia, A. Novel mixed-type inhibitors of protein tyrosine phosphatase 1B. Kinetic and computational studies (2017), Molecules, 22, 2262-2278 .
[Jiang 2015] Jiang, H.; Sui, Y.; Cui, Y.; Lin, P.; Li, W.; Xing, S.; Wang, D.; Hu, M.; Fu, X. Expression, purification, and characterization of human osteoclastic protein-tyrosine phosphatase catalytic domain in Escherichia coli (2015), Protein Expr. Purif., 107, 7-12 .
[Parker 2015] Parker, E.J. The molecular basis for the substrate specificity of protein tyrosine phosphatase PTPN3 (2015), Structure, 23, 608-609 .
[Chen 2015] Chen, K.E.; Li, M.Y.; Chou, C.C.; Ho, M.R.; Chen, G.C.; Meng, T.C.; Wang, A.H. Substrate specificity and plasticity of FERM-containing protein tyrosine phosphatases (2015), Structure, 23, 653-664 .